Caption: Characterized biosynthetic pathway for C5N involving ORF33-35 from ECO-02301 gene cluster.
Paper: A Three Enzyme Pathway for 2-Amino-3-Hydroxycyclopent-2-Enone Formation and Incorporation in Natural Product Biosynthesis. Wenjun Zhang, et al. J Am Chem Soc. ;132(18):6402-6411. PMC2866186, F7
Pathway figure: Characterized biosynthetic pathway for C5N involving ORF33-35 from ECO-02301 gene cluster
